phenylpropanoids methylation (ice plant) (part 3 of 3)

Organisms with evidence: Mesembryanthemum crystallinum
Source: PlantCyc 17.0

Reaction steps (part 3 of 3):
10. S-adenosyl-L-methionine + quercetin => H+ + isorhamnetin + S-adenosyl-L-homocysteine (EC 2.1.1.42; RXN-8262)
   enzyme: quercetin 3'-O-methyltransferase [Mesembryanthemum crystallinum], encoded by G-27147; activated by Co2+, Mg2+, Zn2+, Ca2+; inhibited by Cu2+; evidence: PMID 12941960, 18342334. Note: The cDNA encoding for a cation (Mg2+) dependent phenylpropanoid and flavonoid O-methyltransferase (PFOMT) was identified by screening a cDNA library generated from irradiated leaves of Mesembryanthemum crystallinum using the caffeoyl-CoA OMT (CCoAOMT) from Stellaria longipes as probe. The gene was recombinant expressed in E. coli, partially purified and catalytic properties of the enzyme determined. Both partially purified native PFOMT and partially purified heterologous PFOMT were functional characterized and confirmed the promiscuous nature of the enzyme(s) with regard to substrate specificity which distinguishes PFOMT from the other members of the more substrate specific class I OMT's. It could be demonstrated that the recombinant PFOMT catalyzed single as well as dual O-methylation(s) with alternating regio-specificity in dependence on the substrates. However, PFOMT catalyzed O-methylation was restricted to the meta-position of aromatic vicinal dihydroxy groups. PFOMT catalyzed the single O-methylation of the flavonoid quercetin to yield isorhamnetin as well as the phenylpropanoids trans-caffeate, 1-O-caffeoyl-β-D-glucose and caffeoyl-CoA to form ferulate, 1-O-feruloyl-β-D-glucose and feruloyl-CoA, respectively. Especially the O-methylation of 1-O-caffeoyl-β-D-glucose is very unique and had not yet been reported. Furthermore, PFOMT catalyzed dual sequential O-methylations of the flavonoids quercetagetin, myricetin and gossypetin generating quercetagetin 3',6-dimethyl ether, syringetin and gossypetin 3',8-dimethyl ether via corresponding monomethylated intermediates which is also a unique feature of the PFOMT compared to other class I OMT's. The PFOMT has been suggested to form a subclade within the class I OMT's based on its broad substrate acceptance and phylogenetic analysis. Using site-directed mutagenesis, in silico docking experiments and crystalized PFOMT the reason behind the broad substrate range catalyzed by the dimeric PFOMT was found to lay in the structure of the N-terminus and a variable loop near the C-terminus. Only small changes in these two regions transformed the broad substrate specificity of the PFOMT into the narrow substrate specificity of a CCoAOMT.
   enzyme: quercetin 3'-O-methyltransferase [Oryza sativa], encoded by ROMT-9 (Os08g0157500); evidence: PMID 8651913, 16412485, 26082402, 17943312. Note: The ROMT-9 gene of rice was the second rice O-methyltransferase (OMT)-encoding gene to be characterized, after the NOMT gene, which encodes EC 2.1.1.232, naringenin 7-O-methyltransferase and participates in sakuranetin biosynthesis. The ROMT-9 gene was one of 19 genes containing a class 2 OMT domain found in the rice genome. It has the same binding site as EC 2.1.1.68, caffeate O-methyltransferase from Medicago sativa except for one amino-acid difference, an L-valine instead of an L-isoleucine. The gene was expressed in root, stem and leaf tissue. The gene was amplified from cDNA with a His6 tag and expressed in Escherichia coli, and the recombinant protein was purified to near homogeneity. Incubation of the purified protein with several substrates showed that it methylated 3'-hydroxylated flavonoids, including the flavanols (-)-catechin, myricetin and (+)-taxifolin, the flavanone (2S)-eriodictyol, and the flavones quercetin and luteolin, but not on flavonoids that lacked a 3'-OH group. Analysis of the products confirmed that they were methylated on the 3'-OH group. Kinetic analysis determined that the enzyme prefers flavonol or flavone to flavanone substrates. The enzyme was also unable to act on tamarixetin, (a quercetin derivative with a 4' methoxy group), but could act on rhamnetin (a quercetin derivative with a 7-methoxy group). In that study it was reported that the enzyme could transfer only one methyl group to myricetin (which also contains a 5'-OH group) and could not produce further methylation in other positions ad thus the enzyme was defined as a flavonoid 3'-O-methyltransferase. A subsequent study determined that ROMT-9 participates in tricin biosynthesis in rice. A rice T-DNA insertion mutant for ROMT-9 showed 46% reduction in tricin accumulation compared with the wild-type, while luteolin and selgin were increased by 6 and 9.5 times, respectively. Interestingly, incubation of the purified methyltransferase with selgin resulted in its conversion to tricin, suggesting that ROMT-9 also has 5'-hydroxylase activity, contradictory to the previous report. However, it is possible that other methyltransferases are responsible for the 5'-hydroxylation reaction, as both ROMT-15 and -ROMT-17were reported to hydroxylate myricetin and tricetin on both the 3' and the 5' hydroxyl groups. EC 2.1.1.267, flavonoid 3′,5′-methyltransferase
   enzyme: quercetin 3'-O-methyltransferase [Oryza sativa], encoded by ROMT-15; evidence: PMID 16412485, 17943312. Note: The ROMT-15 gene was one of 19 genes an O-methyltransferase (OMT) domain found in the rice genome. It was one of only two class I OMTs, which resemble EC 2.1.1.104, caffeoyl-CoA O-methyltransferase. Real-time PCR showed that the gene was expressed in stem and roots more than in other tissues. The gene was later cloned with as a glutathione S-transferase (GST) tag and expressed in Escherichia coli, and the recombinant protein was purified. Assays with potential substrates showed that the enzyme was active with both trans-caffeoyl-CoA and flavonoids. had the highest activity with 7,8-dihydroxyflavone, followed by myricetin, trans-caffeoyl-CoA, luteolin, tricetin, and 5-hydroxyferulate. The enzyme could not utilize the flavanones (2S)-naringenin, (+)-taxifolin and (2S)-eriodictyol, the flavone apigenin, and the flavonol kaempferol, suggesting that 2,3-double bond and hydroxyl groups at positions 3' and 4' are both required for catalytic activity. When acting on most flavonoids, the enzyme catalyzed a 3'-hydroxylation. However, after acting on tricetin and on myricetin, forming selgin and laricitrin, respectively, the enzyme catalyzed the 5'-hydroxylation of the prduct, forming tricin and syringetin, respectively. This activity is known as EC 2.1.1.175, tricin synthase. Unlike the wheat enzyme EC 2.1.1.169, tricetin 3′,4′,5′-O-trimethyltransferase, the enzyme did not catalyze a third hydroxylation reaction on tricin. The activity of the enzyme is metal-dependent, and Mg2+ is the best cation for catalytic activity, followed by Co2+ and Mn2+.
   enzyme: quercetin 3'-O-methyltransferase [Chrysosplenium americanum], encoded by OMT2; evidence: PMID 9514654. Note: The cDNA encoding a 3'-O-methyltransferase (OMT1) which was able to methylate both flavonoids and phenylpropanoids has been identified through screening a cDNA library generated from shoot tips of Chrysosplenium americanum. The cDNA was heterologously expressed in Escherichia coli and partially purified. Biochemical analysis of the 3'-O-methyltransferase showed the capability of OMT2 to methylate phenylpropanoids such as 5-hydroxyferulate (100% relative activity) and trans-caffeate (41.5%) to yield sinapate and ferulate, respectively. In addition, the flavonol quercetin (26.1%) was O-methylated to isorhamnetin. Finally, providing the flavone luteolin (30.8%) as substrate resulted in the formation of chrysoeriol. OMT2 was very similar to another methyltransferase (OMT1) isolated from Chrysosplenium americanum. The two 3'-O-methyltransferases differed in only 3 amino acid residues. However, the catalytic properties of the two OMT's were rather different with OMT1 being twice as efficient with flavonols as OMT2 which indicates a possible interaction of one or more of those amino acids with the catalytic domain hence modifying the overall reaction rate. Although OMT2 catalyzed phenylpropanoids to a higher degree than OMT1 the Km and turnover values indicate a preference for flavonoids over phenylpropanoids.
   enzyme: quercetin O-methyltransferase [Arabidopsis thaliana], encoded by AT4G26220; evidence: PMID 23416302, 23644174. Note: The CCoAOMT7 (AT4G26220) gene of Arabidopsis thaliana col belongs to a group of Mg2+-dependent low molecular weight (23–27 kDa) methyltransferases with a preference for caffeoyl coenzyme A esters known as CCoAOMTs. The gene was cloned and functionally expressed in Escherichia coli, and the recombinant protein was purified to homogeneity. The purified protein was able to methylate trans-caffeoyl-CoA as expected, but was much more active with luteolin (3-fold) and quercetin (2-fold). The enzyme was also active with the flavanone (2S)-eriodictyol (at half the activity with trans-caffeoyl-CoA). Rather unusally, the enzyme could methylate this substrate at either the 3' or 4' positions,forming homoeriodictyol and (2S)-hesperetin, respectively. The was used as part of an engineered pathway for the production of scopoletin. The recombinant E. coli strain was able to produce 6.6 mg/L scopoletin in 60 h when 1 mM trans-caffeate was fed, indicating that the enzyme is functional in vivo and can utilize the Escherichia coli endogenous S-adenosyl-L-methionine as the methyl donor.
   enzyme: quercetin 3'-O-methyltransferase [Arabidopsis thaliana], encoded by AT4G26220; evidence: PMID 23416302, 23644174. Note: The CCoAOMT7 (AT4G26220) gene of Arabidopsis thaliana col belongs to a group of Mg2+-dependent low molecular weight (23–27 kDa) methyltransferases with a preference for caffeoyl coenzyme A esters known as CCoAOMTs. The gene was cloned and functionally expressed in Escherichia coli, and the recombinant protein was purified to homogeneity. The purified protein was able to methylate trans-caffeoyl-CoA as expected, but was much more active with luteolin (3-fold) and quercetin (2-fold). The enzyme was also active with the flavanone (2S)-eriodictyol (at half the activity with trans-caffeoyl-CoA). Rather unusally, the enzyme could methylate this substrate at either the 3' or 4' positions,forming homoeriodictyol and (2S)-hesperetin, respectively. The was used as part of an engineered pathway for the production of scopoletin. The recombinant E. coli strain was able to produce 6.6 mg/L scopoletin in 60 h when 1 mM trans-caffeate was fed, indicating that the enzyme is functional in vivo and can utilize the Escherichia coli endogenous S-adenosyl-L-methionine as the methyl donor.
   enzyme: quercetin 3'-O-methyltransferase [Solanum habrochaites], encoded by MOMT1; evidence: PMID 21343428. Note: Utilizing a bioinformatics approach by screening a trichome EST library from secreting and storage glands of Solanum habrochaites a flavonol 3'/5'-methyltransferase (MOMT1) was identified and biochemically characterized. The cDNA encoding the flavonol 3'/5'-methyltransferase was expressed in Escherichia coli, purified to near homogeneity and its catalytic data obtained in assays with a collection of non-methylated and partially methylated flavonols. MOMT1 was able to methylate the 3'-position of myricetin to form laricitrin and further methylate the 5'-position of laricitrin yielding syringetin. In addition MOMT1 from Solanum habrochaites catalyzed the 3'-position of quercetin forming isorhamnetin, 3-O-methylquercetin to generate 3,3'-dimethylquercetin and rhamnetin yielding 7,3'-dimethylquercetin. However, MOMT1 did not methylate kaempferol or derivatives thereof confirming the classification as 3'/5'-methyltransferase. The flavonol 3'/5'-methyltransferase was active without Mg2+ or Mn2+. MOMT1 was only found in trichomes of Solanum habrochaites and was 3 to 12 fold higher expressed in secreting glands (type 1/4 glands) than in storage glands (type 6 glands).
   enzyme: flavonol 3'-O-methyltransferase [Arabidopsis thaliana], encoded by OMT1 (AT5G54160); inhibited by p-chloromercuribenzoate, Ni2+; evidence: PMID 10700397, 12777055. Note: This enzyme has been shown to act as a 3'-O-methyltransferase on a variety of substrates, based both on in vitro assays and mutant phenotypes. The substrates characterized to date are quercetin [PMID 10700397, 12777055], myricetin, and caffeic acid, 5-OH-ferulic acid, 5-OH-coniferaldehyde, and 5-OH-coniferyl alcohol. Another papers identifies the enzyme as a flavonol 3'-methyltransferase.
   enzyme: quercetin 3'-O-methyltransferase [Chrysosplenium americanum], encoded by OMT1; evidence: PMID 9514654. Note: The cDNA encoding a 3'-O-methyltransferase (OMT1) which was able to methylate both flavonoids and phenylpropanoids has been identified through screening a cDNA library generated from shoot tips of Chrysosplenium americanum. The cDNA was heterologously expressed in Escherichia coli and partially purified. Biochemical analysis of the 3'-O-methyltransferase showed the capability of OMT1 to methylate phenylpropanoids such as 5-hydroxyferulate (100% relative activity) and trans-caffeate (51.9%) to yield sinapate and ferulate, respectively. In addition, the flavonol quercetin (68.7%) was O-methylated to isorhamnetin. Finally, providing the flavone luteolin (90.8%) as substrate resulted in the formation of chrysoeriol. OMT1 was very similar to another methyltransferase (OMT2) isolated from Chrysosplenium americanum. The two 3'-O-methyltransferases differed in only 3 amino acid residues. However, the catalytic properties of the two OMT's were rather different with OMT1 being twice as efficient with flavonols as OMT2 which indicates a possible interaction of one or more of those amino acids with the catalytic domain hence modifying the overall reaction rate.
   enzyme: quercetin 3'-O-methyltransferase [Glycine max], encoded by SOMT-9; evidence: PMID 16777424. Note: The cDNA encoding a flavonol 3;-O-methyltransferase (SOMT-9) was identified screening the TIGR soybean gene index and recombinantly expressed in Escherichia coli. The purified heterologous enzyme position-specifically methylated the 3'-position (B-ring) of quercetin forming isorhamnetin and also accepted luteolin with 98% relative activity yielding chrysoeriol. The O-methyltransferase (OMT) belongs to a new group of OMT's which is between class I and II regarding their molecular weight and prefers and turns over flavonoids more efficiently. The comparison with other OMT's shows that SOMT-9 maintains conserved divalent ion and co-substrate binding sites but has divergent substrate binding sites.

Genes (17): G-27147, ROMT-9, CrOMT2, ROMT-15, MOMT1, OMT1, CCoAOMT1, CAMT_MEDSA, CCoAOMT, AT1G67990, AT4G26220, Lus10019841.g, G-10750, COMT1, COMT2, OMT2, SOMT-9
